Pathway: D-ribose degradation
Organism: Symbiobacterium thermophilum (strain DSM 24528 / JCM 14929 / IAM 14863 / T)

Class: Carbohydrate metabolism

Sub-pathway: D-ribose 5-phosphate from beta-D-ribopyranose
Step 1 of 2: D-ribose pyranase, gene rbsD (STH772), UniProt Q67RD6, EC 5.4.99.62
  beta-D-ribopyranose = beta-D-ribofuranose [RHEA:25432]
  Location: Cytoplasm
  Function: Catalyzes the interconversion of beta-pyran and beta-furan forms of D-ribose.
  Evidence for the pathway: by sequence model
